ARMC1: innate immunity interactions
Curated in InnateDB. Organism: Homo sapiens.

- APP interacts with ARMC1 (physical association). protein array, PMID 21832049
- ARMC1 interacts with ELAVL1 (physical association; ARMC1 rna). anti bait coimmunoprecipitation, epithelial cell, cervical cancer cell line, PMID 19322201